Curated chemical-gene interactions, Comparative Toxicogenomics Database (part 3 of 14)
Organism: Mus musculus

- RXRA protein promotes the reaction [the compound results in increased expression of ACOX1 mRNA] (PMID 19176532)
- RXRA protein promotes the reaction [the compound results in increased expression of ACOX1 protein] (PMID 19176532)
- [the compound binds to and results in increased activity of PPARA protein] which results in decreased expression of ACRV1 mRNA (PMID 19710929)
- [the compound binds to and results in increased activity of PPARA protein] which results in increased expression of ACSL1 mRNA (PMID 19710929)
- PPARA protein affects the reaction [the compound results in increased expression of ACSL1 mRNA] (PMID 16221962)
- PPARA protein promotes the reaction [the compound results in increased expression of ACSL1 mRNA] (PMID 20059764)
- PPARA protein promotes the reaction [the compound results in increased expression of ACSL3 mRNA] (PMID 17950772)
- [the compound co-treated with PPARA] results in increased expression of ACSL4 mRNA (PMID 20813756)
- PPARA protein promotes the reaction [the compound results in increased expression of ACSL4 mRNA] (PMID 17950772, 18467677)
- PPARA protein promotes the reaction [the compound results in increased expression of ACSL5 mRNA] (PMID 18467677, 20059764)
- [the compound binds to and results in increased activity of PPARA protein] which results in decreased expression of ACSM1 mRNA (PMID 19710929)
- [the compound co-treated with PPARA] results in decreased expression of ACSM1 mRNA (PMID 20813756)
- [the compound binds to and results in increased activity of PPARA protein] which results in decreased expression of ACSM5 mRNA (PMID 19710929)
- PPARA protein promotes the reaction [the compound results in decreased expression of ACTA1 mRNA] (PMID 20059764)
- PPARA protein promotes the reaction [the compound results in decreased expression of ACTA2 mRNA] (PMID 20059764)
- [the compound binds to and results in increased activity of PPARA protein] which results in increased expression of ACTL7B mRNA (PMID 19710929)
- [the compound binds to and results in increased activity of PPARA protein] which results in increased expression of ACVR1 mRNA (PMID 19710929)
- [the compound binds to and results in increased activity of PPARA protein] which results in increased expression of ACVR2A mRNA (PMID 19710929)
- [the compound binds to and results in increased activity of PPARA protein] which results in decreased expression of ACY1 mRNA (PMID 19710929)
- [the compound binds to and results in increased activity of PPARA protein] which results in increased expression of ADAM32 mRNA (PMID 19710929)
- [the compound binds to and results in increased activity of PPARA protein] which results in increased expression of ADAMTS1 mRNA (PMID 19710929)
- [the compound binds to and results in increased activity of PPARA protein] which results in decreased expression of ADAMTS2 mRNA (PMID 19710929)
- [the compound binds to and results in increased activity of PPARA protein] which results in decreased expression of ADAMTSL4 mRNA (PMID 19710929)
- [the compound binds to and results in increased activity of PPARA protein] which results in increased expression of ADAP2 mRNA (PMID 19710929)
- [the compound binds to and results in increased activity of PPARA protein] which results in increased expression of ADCK2 mRNA (PMID 19710929)
- [the compound binds to and results in increased activity of PPARA protein] which results in decreased expression of ADCY2 mRNA (PMID 19710929)
- [the compound binds to and results in increased activity of PPARA protein] which results in increased expression of ADCY6 mRNA (PMID 19710929)
- NCF1 protein promotes the reaction [the compound results in decreased expression of ADCYAP1 mRNA] (PMID 17950772)
- NCF1 protein promotes the reaction [the compound results in decreased expression of ADCYAP1R1 mRNA] (PMID 17950772)
- [the compound binds to and results in increased activity of PPARA protein] which results in increased expression of ADD3 mRNA (PMID 19710929)
- [the compound binds to and results in increased activity of PPARA protein] which results in decreased expression of ADGRE5 mRNA (PMID 19710929)
- [the compound binds to and results in increased activity of PPARA protein] which results in increased expression of ADGRL2 mRNA (PMID 19710929)
- PPARA protein promotes the reaction [the compound results in decreased expression of ADGRV1 mRNA] (PMID 17950772)
- [the compound binds to and results in increased activity of PPARA protein] which results in increased expression of ADH1 mRNA (PMID 19710929)
- [the compound binds to and results in increased activity of PPARA protein] which results in increased expression of ADH4 mRNA (PMID 19710929)
- [the compound binds to and results in increased activity of PPARA protein] which results in increased expression of ADIPOQ mRNA (PMID 19710929)
- [Rosiglitazone co-treated with the compound] results in increased expression of ADIPOQ protein (PMID 16306350)
- [the compound binds to and results in increased activity of PPARA protein] which results in increased expression of ADIPOR2 mRNA (PMID 19710929)
- [the compound binds to and results in increased activity of PPARA protein] which results in increased expression of ADNP mRNA (PMID 19710929)
- [the compound co-treated with PPARA] results in increased expression of ADPRHL1 mRNA (PMID 20813756)
- [the compound binds to and results in increased activity of PPARA protein] which results in increased expression of ADPRS mRNA (PMID 19710929)
- [the compound binds to and results in increased activity of PPARA protein] which results in decreased expression of ADRA1B mRNA (PMID 19710929)
- NCF1 protein affects the reaction [the compound results in decreased expression of ADRA2A mRNA] (PMID 17950772)
- [the compound binds to and results in increased activity of PPARA protein] which results in increased expression of ADRA2A mRNA (PMID 19710929)
- [the compound co-treated with PPARA] results in increased expression of ADRA2A mRNA (PMID 20813756)
- PPARA protein promotes the reaction [the compound results in decreased expression of ADRA2A mRNA] (PMID 17950772)
- [the compound binds to and results in increased activity of PPARA protein] which results in decreased expression of ADRB2 mRNA (PMID 19710929)
- PPARA protein promotes the reaction [the compound results in decreased expression of ADRB3 mRNA] (PMID 17950772)
- [the compound binds to and results in increased activity of PPARA protein] which results in increased expression of AFDN mRNA (PMID 19710929)
- [the compound binds to and results in increased activity of PPARA protein] which results in decreased expression of AFF3 mRNA (PMID 19710929)
- [the compound binds to and results in increased activity of PPARA protein] which results in increased expression of AFF4 mRNA (PMID 19710929)
- [the compound binds to and results in increased activity of PPARA protein] which results in decreased expression of AGGF1 mRNA (PMID 19710929)
- [the compound binds to and results in increased activity of PPARA protein] which results in increased expression of AGPAT3 mRNA (PMID 19710929)
- PPARA protein promotes the reaction [the compound results in increased expression of AGPAT3 mRNA] (PMID 17950772)
- [the compound binds to and results in increased activity of PPARA protein] which results in decreased expression of AGXT mRNA (PMID 19710929)
- PPARA protein affects the reaction [the compound results in decreased expression of AHCY mRNA] (PMID 16221962)
- [the compound binds to and results in increased activity of PPARA protein] which results in decreased expression of AHR mRNA (PMID 19710929)
- PPARA protein affects the reaction [the compound results in increased expression of AHSA1 mRNA] (PMID 21318169)
- [the compound co-treated with PPARA] results in decreased expression of AHSG mRNA (PMID 20813756)
- [the compound co-treated with PPARA] results in increased expression of AIG1 mRNA (PMID 20813756)
- [the compound co-treated with PPARA] results in increased expression of AIR mRNA (PMID 20813756)
- [the compound binds to and results in increased activity of PPARA protein] which results in decreased expression of AKAP12 mRNA (PMID 19710929)
- [the compound binds to and results in increased activity of PPARA protein] which results in increased expression of AKAP13 mRNA (PMID 19710929)
- [the compound co-treated with PPARA] results in decreased expression of AKAP17B mRNA (PMID 20813756)
- [the compound binds to and results in increased activity of PPARA protein] which results in decreased expression of AKR1B10 mRNA (PMID 19710929)
- [the compound co-treated with PPARA] results in increased expression of AKR1B7 mRNA (PMID 20813756)
- [the compound binds to and results in increased activity of PPARA protein] which results in increased expression of AKR1B8 mRNA (PMID 18489776)
- [the compound co-treated with PPARA] results in decreased expression of AKR1C14 mRNA (PMID 20813756)
- PPARA protein promotes the reaction [the compound results in increased expression of AKR1C18 mRNA] (PMID 17950772, 20032461)
- [the compound co-treated with PPARA] results in decreased expression of AKR1C19 mRNA (PMID 20813756)
- PPARA protein promotes the reaction [the compound results in decreased expression of AKR1C2 mRNA] (PMID 18467677)
- [the compound co-treated with PPARA] results in decreased expression of AKR1C20 mRNA (PMID 20813756)
- [the compound co-treated with PPARA] results in decreased expression of AKR1C6 mRNA (PMID 20813756)
- [the compound co-treated with PPARA] results in decreased expression of AKR1CL mRNA (PMID 20813756)
- [the compound binds to and results in increased activity of PPARA protein] which results in decreased expression of AKR1D1 mRNA (PMID 19710929)
- [the compound co-treated with PPARA] results in decreased expression of ALAS2 mRNA (PMID 20813756)
- PPARA protein promotes the reaction [the compound results in decreased expression of ALAS2 mRNA] (PMID 20059764)
- [the compound binds to and results in increased activity of PPARA protein] which results in increased expression of ALDH1A1 mRNA (PMID 19710929)
- PPARA protein promotes the reaction [the compound results in increased expression of ALDH1A7 mRNA] (PMID 18467677)
- [the compound binds to and results in increased activity of PPARA protein] which results in increased expression of ALDH3A2 mRNA (PMID 19710929)
- [the compound co-treated with PPARA] results in increased expression of ALDH3A2 mRNA (PMID 20813756)
- PPARA protein affects the reaction [the compound results in increased expression of ALDH3A2 mRNA] (PMID 17015885)
- PPARA protein affects the reaction [the compound results in increased expression of ALDH3A2 protein] (PMID 17015885)
- PPARA protein promotes the reaction [the compound results in increased expression of ALDH3A2 mRNA] (PMID 18467677, 20032461, 20059764)
- [the compound binds to and results in increased activity of PPARA protein] which results in decreased expression of ALDH4A1 mRNA (PMID 19710929)
- [the compound binds to and results in increased activity of PPARA protein] which results in decreased expression of ALDH8A1 mRNA (PMID 19710929)
- PPARA protein promotes the reaction [the compound results in increased expression of ALDH9A1 mRNA] (PMID 17950772, 18467677)
- [the compound co-treated with PPARA] results in decreased expression of ALDOB mRNA (PMID 20813756)
- [the compound binds to and results in increased activity of PPARA protein] which results in decreased expression of ALPK3 mRNA (PMID 19710929)
- PPARA protein promotes the reaction [the compound results in increased expression of ALPL mRNA] (PMID 20059764)
- RXRA protein promotes the reaction [the compound results in increased expression of ALPL protein] (PMID 19176532)
- [the compound co-treated with PPARA] results in decreased expression of AMBP mRNA (PMID 20813756)
- PPARA protein promotes the reaction [the compound results in decreased expression of AMD1 mRNA] (PMID 20059764)
- PPARA protein promotes the reaction [the compound results in decreased expression of AMD2 mRNA] (PMID 20059764)
- [the compound binds to and results in increased activity of PPARA protein] which results in increased expression of AMER2 mRNA (PMID 19710929)
- [the compound binds to and results in increased activity of PPARA protein] which results in decreased expression of AMER3 mRNA (PMID 19710929)
- [the compound binds to and results in increased activity of PPARA protein] which results in decreased expression of AMPD3 mRNA (PMID 19710929)
- NCF1 protein promotes the reaction [the compound results in decreased expression of AMPH mRNA] (PMID 17950772)
- PPARA protein promotes the reaction [the compound results in decreased expression of AMPH mRNA] (PMID 17950772)
- [the compound binds to and results in increased activity of PPARA protein] which results in increased expression of AMZ1 mRNA (PMID 19710929)
- PPARA protein affects the reaction [the compound results in increased expression of ANAPC1 mRNA] (PMID 21318169)
- PPARA protein affects the reaction [the compound results in increased expression of ANAPC5 mRNA] (PMID 21318169)
- PPARA protein promotes the reaction [the compound results in decreased expression of ANG mRNA] (PMID 20059764)
- [the compound binds to and results in increased activity of PPARA protein] which results in increased expression of ANGPTL2 mRNA (PMID 19710929)
- [the compound binds to and results in increased activity of PPARA protein] which results in decreased expression of ANGPTL3 mRNA (PMID 19710929)
- [the compound binds to and results in increased activity of PPARA protein] which results in increased expression of ANK mRNA (PMID 19710929)
- [the compound binds to and results in increased activity of PPARA protein] which results in decreased expression of ANK3 mRNA (PMID 19710929)
- the compound deficiency inhibits the reaction [the compound results in increased expression of ANKRD1 protein] (PMID 38734220)
- [the compound binds to and results in increased activity of PPARA protein] which results in increased expression of ANKRD10 mRNA (PMID 19710929)
- [the compound binds to and results in increased activity of PPARA protein] which results in decreased expression of ANKRD13C mRNA (PMID 19710929)
- [the compound binds to and results in increased activity of PPARA protein] which results in decreased expression of ANKRD26 mRNA (PMID 19710929)
- [the compound binds to and results in increased activity of PPARA protein] which results in decreased expression of ANKRD29 mRNA (PMID 19710929)
- [the compound binds to and results in increased activity of PPARA protein] which results in decreased expression of ANKRD37 mRNA (PMID 19710929)
- [the compound binds to and results in increased activity of PPARA protein] which results in decreased expression of ANKS4B mRNA (PMID 19710929)
- [the compound binds to and results in increased activity of PPARA protein] which results in increased expression of ANO4 mRNA (PMID 19710929)
- [the compound binds to and results in increased activity of PPARA protein] which results in increased expression of ANPEP mRNA (PMID 19710929)
- [the compound binds to and results in increased activity of PPARA protein] which results in increased expression of ANXA10 mRNA (PMID 19710929)
- [the compound co-treated with PPARA] results in increased expression of ANXA2 mRNA (PMID 20813756)
- PPARA protein affects the reaction [the compound results in increased expression of ANXA2 mRNA] (PMID 16221962)
- PPARA protein promotes the reaction [the compound results in increased expression of ANXA2 mRNA] (PMID 20059764)
- PPARA protein promotes the reaction [the compound results in increased expression of ANXA5 mRNA] (PMID 20059764)
- PPARA protein promotes the reaction [the compound results in increased expression of ANXA7 mRNA] (PMID 20059764)
- [the compound co-treated with PPARA] results in decreased expression of AOX3 mRNA (PMID 20813756)
- [the compound binds to and results in increased activity of PPARA protein] which results in increased expression of AP1G2 mRNA (PMID 19710929)
- [the compound binds to and results in increased activity of PPARA protein] which results in decreased expression of AP3M1 mRNA (PMID 19710929)
- [the compound binds to and results in increased activity of PPARA protein] which results in increased expression of AP5M1 mRNA (PMID 19710929)
- PPARA protein affects the reaction [the compound results in decreased expression of APCS mRNA] (PMID 17321000)
- PPARA protein promotes the reaction [the compound results in decreased expression of APCS mRNA] (PMID 20059764)
- NCF1 protein affects the reaction [the compound results in decreased expression of APEX2 mRNA] (PMID 17950772)
- PPARA protein promotes the reaction [the compound results in decreased expression of APEX2 mRNA] (PMID 17950772)
- [the compound binds to and results in increased activity of PPARA protein] which results in decreased expression of APH1B mRNA (PMID 19710929)
- [the compound binds to and results in increased activity of PPARA protein] which results in increased expression of APH1B mRNA (PMID 19710929)
- Drugs, Chinese Herbal inhibits the reaction [the compound results in decreased expression of APOA1 mRNA] (PMID 16297877)
- ginsenoside Rf inhibits the reaction [the compound results in decreased expression of APOA1 mRNA] (PMID 16297877)
- ginsenoside Rf inhibits the reaction [the compound results in decreased expression of APOA1 protein] (PMID 16297877)
- Ginsenosides inhibits the reaction [the compound results in decreased expression of APOA1 mRNA] (PMID 16297877)
- Ginsenosides inhibits the reaction [the compound results in decreased expression of APOA1 protein] (PMID 16297877)
- PPARA protein affects the reaction [Drugs, Chinese Herbal inhibits the reaction [the compound results in decreased expression of APOA1 mRNA]] (PMID 16297877)
- PPARA protein affects the reaction [ginsenoside Rf inhibits the reaction [the compound results in decreased expression of APOA1 mRNA]] (PMID 16297877)
- PPARA protein affects the reaction [Ginsenosides inhibits the reaction [the compound results in decreased expression of APOA1 mRNA]] (PMID 16297877)
- PPARA protein promotes the reaction [the compound results in decreased expression of APOA4 mRNA] (PMID 20059764)
- Drugs, Chinese Herbal inhibits the reaction [the compound results in decreased expression of APOC3 mRNA] (PMID 16297877)
- ginsenoside Rf inhibits the reaction [the compound results in decreased expression of APOC3 mRNA] (PMID 16297877)
- ginsenoside Rf inhibits the reaction [the compound results in decreased expression of APOC3 protein] (PMID 16297877)
- Ginsenosides inhibits the reaction [the compound results in decreased expression of APOC3 mRNA] (PMID 16297877)
- Ginsenosides inhibits the reaction [the compound results in decreased expression of APOC3 protein] (PMID 16297877)
- [the compound co-treated with PPARA] results in decreased expression of APOC3 mRNA (PMID 20813756)
- the compound inhibits the reaction [Dexamethasone results in increased expression of APOC3 mRNA] (PMID 11162775)
- PPARA protein affects the reaction [Drugs, Chinese Herbal inhibits the reaction [the compound results in decreased expression of APOC3 mRNA]] (PMID 16297877)
- PPARA protein affects the reaction [ginsenoside Rf inhibits the reaction [the compound results in decreased expression of APOC3 mRNA]] (PMID 16297877)
- PPARA protein affects the reaction [Ginsenosides inhibits the reaction [the compound results in decreased expression of APOC3 mRNA]] (PMID 16297877)
- PPARGC1B protein inhibits the reaction [the compound results in decreased expression of APOC3 mRNA] (PMID 17932310)
- [the compound co-treated with PPARA] results in decreased expression of APOF mRNA (PMID 20813756)
- [the compound co-treated with PPARA] results in decreased expression of APOL9B mRNA (PMID 20813756)
- [the compound binds to and results in increased activity of PPARA protein] which results in decreased expression of APOM mRNA (PMID 19710929)
- NCF1 protein inhibits the reaction [the compound results in decreased expression of APS mRNA] (PMID 17950772)
- [the compound binds to and results in increased activity of PPARA protein] which results in increased expression of AQP11 mRNA (PMID 19710929)
- [the compound co-treated with PPARA] results in decreased expression of AQP8 mRNA (PMID 20813756)
- [the compound binds to and results in increased activity of PPARA protein] which results in increased expression of ARB2A mRNA (PMID 19710929)
- [the compound binds to and results in increased activity of PPARA protein] which results in decreased expression of ARFGAP1 mRNA (PMID 19710929)
- [the compound binds to and results in increased activity of PPARA protein] which results in decreased expression of ARFGAP3 mRNA (PMID 19710929)
- [the compound binds to and results in increased activity of PPARA protein] which results in increased expression of ARFRP1 mRNA (PMID 19710929)
- [the compound binds to and results in increased activity of PPARA protein] which results in decreased expression of ARG1 mRNA (PMID 19710929)
- [the compound binds to and results in increased activity of PPARA protein] which results in decreased expression of ARHGAP24 mRNA (PMID 19710929)
- [the compound binds to and results in increased activity of PPARA protein] which results in increased expression of ARHGAP5 mRNA (PMID 19710929)
- [the compound binds to and results in increased activity of PPARA protein] which results in increased expression of ARHGAP6 mRNA (PMID 19710929)
- [the compound co-treated with PPARA] results in decreased expression of ARHGDIG mRNA (PMID 20813756)
- [the compound binds to and results in increased activity of PPARA protein] which results in increased expression of ARHGEF12 mRNA (PMID 19710929)
- [the compound co-treated with PPARA] results in decreased expression of ARHGEF16 mRNA (PMID 20813756)
- [the compound binds to and results in increased activity of PPARA protein] which results in decreased expression of ARHGEF19 mRNA (PMID 19710929)
- [the compound binds to and results in increased activity of PPARA protein] which results in decreased expression of ARHGEF26 mRNA (PMID 19710929)
- [the compound binds to and results in increased activity of PPARA protein] which results in decreased expression of ARHGEF38 mRNA (PMID 19710929)
- [the compound binds to and results in increased activity of PPARA protein] which results in increased expression of ARID2 mRNA (PMID 19710929)
- [the compound binds to and results in increased activity of PPARA protein] which results in increased expression of ARL2 mRNA (PMID 19710929)
- [the compound binds to and results in increased activity of PPARA protein] which results in decreased expression of ARL5B mRNA (PMID 19710929)
- [the compound binds to and results in increased activity of PPARA protein] which results in increased expression of ARMC10 mRNA (PMID 19710929)
- [the compound binds to and results in increased activity of PPARA protein] which results in decreased expression of ARMCX3 mRNA (PMID 19710929)
- [the compound binds to and results in increased activity of PPARA protein] which results in decreased expression of ARRB2 mRNA (PMID 19710929)
- [the compound binds to and results in increased activity of PPARA protein] which results in decreased expression of ARRDC2 mRNA (PMID 19710929)
- [the compound binds to and results in increased activity of PPARA protein] which results in decreased expression of ARRDC3 mRNA (PMID 19710929)
- [the compound co-treated with PPARA] results in decreased expression of ARRDC3 mRNA (PMID 20813756)
- [the compound binds to and results in increased activity of PPARA protein] which results in decreased expression of ARRDC4 mRNA (PMID 19710929)
- [the compound co-treated with PPARA] results in decreased expression of ARRDC4 mRNA (PMID 20813756)
- [the compound binds to and results in increased activity of PPARA protein] which results in increased expression of ARSJ mRNA (PMID 19710929)
- [the compound binds to and results in increased activity of PPARA protein] which results in decreased expression of ARV1 mRNA (PMID 19710929)
- [the compound binds to and results in increased activity of PPARA protein] which results in decreased expression of ASAP2 mRNA (PMID 19710929)
- [the compound binds to and results in increased activity of PPARA protein] which results in increased expression of ASB10 mRNA (PMID 19710929)
- [the compound binds to and results in increased activity of PPARA protein] which results in decreased expression of ASB11 mRNA (PMID 19710929)
- [the compound binds to and results in increased activity of PPARA protein] which results in decreased expression of ASB15 mRNA (PMID 19710929)
- [the compound binds to and results in increased activity of PPARA protein] which results in increased expression of ASB17 mRNA (PMID 19710929)
- PPARA protein affects the reaction [the compound results in increased expression of ASB17 mRNA] (PMID 21318169)
- PPARA protein affects the reaction [the compound results in increased expression of ASB6 mRNA] (PMID 21318169)
- PPARA protein affects the reaction [the compound results in decreased expression of ASB7 mRNA] (PMID 21318169)
- PPARA protein promotes the reaction [the compound results in increased expression of ASF1B mRNA] (PMID 17950772)
- [the compound binds to and results in increased activity of PPARA protein] which results in increased expression of ASIC5 mRNA (PMID 19710929)
- PPARA protein promotes the reaction [the compound results in increased expression of ASIC5 mRNA] (PMID 20059764)
- [the compound co-treated with PPARA] results in decreased expression of ASPDH mRNA (PMID 20813756)
- [the compound binds to and results in increased activity of PPARA protein] which results in increased expression of ASPG mRNA (PMID 19710929)
- PPARA protein promotes the reaction [the compound results in increased expression of ASPM mRNA] (PMID 17950772)
- [the compound binds to and results in increased activity of PPARA protein] which results in increased expression of ATE1 mRNA (PMID 19710929)
- PPARA protein affects the reaction [the compound results in increased expression of ATE1 mRNA] (PMID 21318169)
- PPARA protein promotes the reaction [the compound results in decreased expression of ATE1 mRNA] (PMID 20059764)
- [the compound binds to and results in increased activity of PPARA protein] which results in decreased expression of ATF6B mRNA (PMID 19710929)
- PPARA protein affects the reaction [the compound results in decreased expression of ATG10 mRNA] (PMID 21318169)
- PPARA protein affects the reaction [the compound results in increased expression of ATG12 mRNA] (PMID 21318169)
- [the compound binds to and results in increased activity of PPARA protein] which results in decreased expression of ATG13 mRNA (PMID 19710929)
- [the compound binds to and results in increased activity of PPARA protein] which results in increased expression of ATG2B mRNA (PMID 19710929)
- PPARA protein affects the reaction [the compound results in increased expression of ATG7 mRNA] (PMID 21318169)
- [the compound binds to and results in increased activity of PPARA protein] which results in increased expression of ATG9B mRNA (PMID 19710929)
- [the compound binds to and results in increased activity of PPARA protein] which results in decreased expression of ATL1 mRNA (PMID 19710929)
- [the compound binds to and results in increased activity of PPARA protein] which results in decreased expression of ATL3 mRNA (PMID 19710929)
- [the compound binds to and results in increased activity of PPARA protein] which results in decreased expression of ATOH8 mRNA (PMID 19710929)
- [the compound binds to and results in increased activity of PPARA protein] which results in increased expression of ATP13A1 mRNA (PMID 19710929)
- [the compound binds to and results in increased activity of PPARA protein] which results in decreased expression of ATP13A4 mRNA (PMID 19710929)
- [the compound binds to and results in increased activity of PPARA protein] which results in decreased expression of ATP4B mRNA (PMID 19710929)
- [the compound binds to and results in increased activity of PPARA protein] which results in decreased expression of ATP5IF1 mRNA (PMID 19710929)
- PPARA protein promotes the reaction [the compound results in increased expression of ATP5IF1 mRNA] (PMID 20059764)
- [the compound binds to and results in increased activity of PPARA protein] which results in decreased expression of ATP7A mRNA (PMID 19710929)
- [the compound binds to and results in increased activity of PPARA protein] which results in decreased expression of ATP8A1 mRNA (PMID 19710929)
- [the compound binds to and results in increased activity of PPARA protein] which results in decreased expression of ATP8B1 mRNA (PMID 19710929)
- PPARA protein promotes the reaction [the compound results in increased expression of ATR mRNA] (PMID 17950772)
- PPARA protein promotes the reaction [the compound results in increased expression of ATXN10 mRNA] (PMID 20059764)
- PPARA protein promotes the reaction [the compound results in increased expression of AURKA mRNA] (PMID 17950772)
- [the compound binds to and results in increased activity of PPARA protein] which results in increased expression of AVL9 mRNA (PMID 19710929)
- [the compound binds to and results in increased activity of PPARA protein] which results in decreased expression of AVPR1A mRNA (PMID 19710929)
- [the compound co-treated with PPARA] results in decreased expression of B2M mRNA (PMID 20813756)
- [the compound binds to and results in increased activity of PPARA protein] which results in decreased expression of B3GALNT1 mRNA (PMID 19710929)
- [the compound binds to and results in increased activity of PPARA protein] which results in decreased expression of B3GALT1 mRNA (PMID 19710929)

Compound: pirinixic acid (MeSH C006253)
